exoenzyme C3, Clostridium botulinum
Bos taurus, Comparative Toxicogenomics Database, MeSH C063007

Exoenzyme C3, Clostridium botulinum results in decreased expression of mRNA:
- EDN1 (PMID 11009568)
